One subsystem of Oliveira2022 - GSM Model of the Xylella fastidiosa’s_iMS508 (BioModels MODEL2205020002), a genome-scale metabolic model of Xylella fastidiosa: 4 reactions and 1 gene.

- 2-Oxoglutarate + L-Tyrosine <-> 3-(4-Hydroxyphenyl)pyruvate + L-Glutamate in the cytoplasmic. L-Tyrosine+2-Oxoglutarate<=>3-(4-Hydroxyphenyl)pyruvate+L-Glutamate (EC 2.6.1.57, 2.6.1.5, 2.6.1.1, 2.6.1.9), encoded by B9J09_RS00150. KEGG R00734.
- L-Dopachrome -> CO2 + 5,6-Dihydroxyindole in the cytoplasmic. L-Dopachrome=>5,6-Dihydroxyindole+CO2, no gene assigned. KEGG R03674.
- 3,4-Dihydroxy-L-phenylalanine + L-Dopachrome <-> Dopaquinone + 2-Carboxy-2,3-dihydro-5,6-dihydroxyindole in the cytoplasmic. L-Dopachrome+3,4-Dihydroxy-L-phenylalanine<=>2-Carboxy-2,3-dihydro-5,6-dihydroxyindole+Dopaquinone, no gene assigned. KEGG R03672.
- Dopaquinone <-> 2-Carboxy-2,3-dihydro-5,6-dihydroxyindole in the cytoplasmic. Dopaquinone<=>2-Carboxy-2,3-dihydro-5,6-dihydroxyindole, no gene assigned. KEGG R02962.

Subsystem: Tyrosine metabolism